Pathway: biotin biosynthesis
Organism: Xanthobacter versatilis

Class: Cofactor biosynthesis

Sub-pathway: biotin from 7,8-diaminononanoate
Step 2 of 2: Biotin synthase, gene bioB (Xaut_1117), UniProt A7IEC3, EC 2.8.1.6
  (4R,5S)-dethiobiotin + (sulfur carrier)-SH + 2 reduced [2Fe-2S]-[ferredoxin] + 2 S-adenosyl-L-methionine = (sulfur carrier)-H + biotin + 2 5'-deoxyadenosine + 2 L-methionine + 2 oxidized [2Fe-2S]-[ferredoxin] [RHEA:22060]
  Cofactors: [4Fe-4S] cluster, [2Fe-2S] cluster
  Function: Catalyzes the conversion of dethiobiotin (DTB) to biotin by the insertion of a sulfur atom into dethiobiotin via a radical-based mechanism.
  Evidence for the pathway: by sequence model
